Reaction: (3S)-3-hydroxybutanoyl-CoA = 3-hydroxybutanoyl-CoA
Mass and charge balanced.

The same reaction in each source database:
- ModelSEED: (S)-3-Hydroxybutyryl-CoA = 3-Hydroxybutanoyl-CoA

Names: 3-hydroxyacyl-CoA epimerase; 3-hydroxybutanoyl-CoA 3-epimerase; 3-hydroxybutyryl coenzyme A epimerase; 3-hydroxybutyryl-CoA epimerase; 5.1.2.3-RXN.c
EC numbers: 5.1.2.3 (3-hydroxybutyryl-CoA epimerase)
Source identifiers: ModelSEED rxn35680
MetaNetX MNXR195716
